Regulon: HTCS_Fru regulon
Organism: Bacteroides dorei DSM 17855
Source: RegPrecise 3
Regulator type: Transcription factor
Size: 5 genes in 1 operons
Method: comparative genomics reconstruction; positions are relative to the first gene's start codon
Biological process: Fructosides utilization; Fructose utilization
Effector: Fructose
Regulator family: [Other]
Regulator locus tag: BACDOR_00294
Regulog: HTCS_Fru - Bacteroidaceae

Regulated operons:
Operon BF3178-scrL-fruP-fruK-HTCS_Fru
  Site: GAAACAAAA-(12)-GTAACAAAT at -28 (score 8.1)
  BF3178 (BACDOR_00290): Predicted fructan specific TonB-dependent receptor
  scrL (BACDOR_00291): Sucrose-6-phosphate hydrolase (EC 3.2.1.26)
  fruP (BACDOR_00292): Predicted fructose transporter
  fruK (BACDOR_00293): Fructokinase (EC 2.7.1.4)
  HTCS_Fru (BACDOR_00294): Fructans utilization transcriptional hybrid regulator/sensor kinase, AraC family HTH
